EMD 527040
organism not stated, Comparative Toxicogenomics Database, MeSH C529593

Interactions in context:
- EMD 527040 binds to and results in decreased activity of [ITGA5 protein binds to ITGB6 protein] (PMID 18221819)
